MNXR199441: [beta-tubulin]-L-lysine N-acetyltransferase

Reaction: acetyl-CoA + a [beta-tubulin]-L-lysine = a [beta-tubulin]-N6-acetyl-L-lysine + H(+) + CoA
Mass and charge balanced.
EC numbers: 2.3.1.309 ([beta-tubulin]-L-lysine N-acetyltransferase)

The same reaction in each source database:
- MetaCyc RXN-22632: acetyl-CoA + a [beta-tubulin]-L-lysine => a [beta-tubulin]-N6-acetyl-L-lysine + coenzyme A + H+
